LIMK2 (LIM domain kinase 2)
Homo sapiens, iPTMnet

Substrates (phosphorylation sites) (1):
- CFL1 (cofilin 1): S3 (HPRD); S3 (RLIMS-P); S3 (SIGNOR); PMID 11340065, 11418599, 11925442, 18491316, 18578522, 18669648, 18702456, 19413330, 19651622, 20058876, 20068231, 9655398 and 2 more
